PQT3
Arabidopsis thaliana, Gene Ontology annotations (TAIR)

Regulator gene: AT4G17410, DWNN domain, a CCHC-type zinc finger

Targets (1):
- PRMT4B (Q84W92), protein arginine methyltransferase 4B: target of ubiquitin protein ligase activity, direct assay, PMID 27676073
